benzohydrol
Homo sapiens, Comparative Toxicogenomics Database, MeSH C020225

Interactions in context:
- benzohydrol binds to and results in increased activity of ESR1 protein (PMID 16079615)
- benzohydrol binds to and results in increased activity of ESR2 protein (PMID 16079615)
